Tetrahydrofolate interconversion in Hydrogenobacter thermophilus (strain DSM 6534 / IAM 12695 / TK-6)

Class: One-carbon metabolism

Member: Serine hydroxymethyltransferase, gene glyA (HTH_1832), UniProt D3DKC4, EC 2.1.2.1, 4.1.2.48
  (6R)-5,10-methylene-5,6,7,8-tetrahydrofolate + glycine + H2O = (6S)-5,6,7,8-tetrahydrofolate + L-serine [RHEA:15481]
  L-threonine = acetaldehyde + glycine [RHEA:19625]
  L-allo-threonine = acetaldehyde + glycine [RHEA:26209]
  Cofactors: pyridoxal 5'-phosphate
  Location: Cytoplasm
  Evidence for the pathway: by sequence model
